Biosynthesis of secondary metabolites (KEGG pathway; reactions matched in BKMS-react) (part 16 of 17)

- no enzyme assigned: Calycosin <=> Rotenone
   note: unclear reaction   multi-step reaction   incomplete reaction; natural substrates, multi-step reaction
   ids: KEGG R07744
- isoflavone 2'-hydroxylase (EC 1.14.14.90): Pseudobaptigenin + [Reduced NADPH---hemoprotein reductase] + Oxygen <=> 2',7-Dihydroxy-4',5'-methylenedioxyisoflavone + [Oxidized NADPH---hemoprotein reductase] + H2O
   note: natural substrates, generic, protein
   ids: KEGG R07746
- 2'-hydroxyisoflavone reductase (EC 1.3.1.45): 2',7-Dihydroxy-4',5'-methylenedioxyisoflavone + NADPH + H+ <=> (+)-Sophorol + NADP+
   note: natural substrates
   ids: KEGG R07747
- no enzyme assigned: (+)-Sophorol + NADPH + H+ <=> (+)-Maackiain + NADP+ + H2O
   note: natural substrates
   ids: KEGG R07748
- no enzyme assigned: (+)-Maackiain <=> (+)-6a-Hydroxymaackiain
   note: unclear reaction; natural substrates
   ids: KEGG R07749
-  (EC 1.14.13): 4-Coumarate <=> Caffeate
   note: incomplete reaction; natural substrates
   ids: KEGG R07826
- phospholipase A2 (EC 3.1.1.4) [Homo sapiens ABHD3, PLA2G1B, PLA2G4A, PLA2G4B, PLA2G4C, PLA2G4D, PLA2G4E, PLA2G4F, PLA2G3, PLA2G5, PLA2G2A, PLA2G2D; Mus musculus Abhd3, Pla2g1b, Pla2g4a, Pla2g4b, Pla2g4c, Pla2g4d, Pla2g4e, Pla2g4f, Pla2g3, Pla2g5, Pla2g2a, Pla2g2c; Saccharomyces cerevisiae S288C LPL1; Escherichia coli K-12 pldA; Arabidopsis thaliana PLA2-ALPHA, PLA2-BETA, PLA2-GAMMA, PLA2-DELTA]: Phosphatidylcholine + H2O <=> 1-Acyl-sn-glycero-3-phosphocholine + (9Z,12Z,15Z)-Octadecatrienoic acid
   note: natural substrates
   ids: KEGG R07859
- phospholipase A1 (EC 3.1.1.32) [Homo sapiens ABHD3, DDHD1, LIPC, LIPG, LPL, PLA2G15, PLAAT1, PLAAT2, PLAAT3, PLAAT4, PLAAT5; Mus musculus Abhd3, Ddhd1, Lipc, Lipg, Lpl, Pla2g15, Plaat1, Plaat3, Plaat5; Escherichia coli K-12 pldA; Arabidopsis thaliana LCAT3, DAD1, DGL, PLIP1, PLIP2, PLIP3]: Phosphatidylcholine + H2O <=> 2-Acyl-sn-glycero-3-phosphocholine + (9Z,12Z,15Z)-Octadecatrienoic acid
   note: natural substrates
   ids: KEGG R07860
-  (EC SPONTANEOUS): 9,10-EOT <=> 10-OPDA
   note: non-enzymatic; natural substrates
   ids: KEGG R07866
- no enzyme assigned: 9(S)-HPOT <=> 9-Oxononanoic acid + 3,6-Nonadienal
   note: natural substrates
   ids: KEGG R07868
- acyl-CoA oxidase (EC 1.3.3.6) [Homo sapiens ACOX1, ACOX2, ACOX3; Mus musculus Acox1, Acox2, Acox3; Saccharomyces cerevisiae S288C POX1; Arabidopsis thaliana ACX1.2, ACX3.2, ACX1, ACX2, ACX3, ACX4, At3g06690]: OPC8-CoA + FAD <=> trans-2-Enoyl-OPC8-CoA + FADH2
   note: natural substrates
   ids: KEGG R07888
- enoyl-CoA hydratase (EC 4.2.1.17) [Homo sapiens HADHA, ECHS1, EHHADH; Mus musculus Hadha, Echs1, Ehhadh; Escherichia coli K-12 fadB, fadJ, paaF; Arabidopsis thaliana AIM1, ECHIA, At4g16800, MFP2; Bacillus subtilis subsp. subtilis str. 168 fadB]; medium-chain-enoyl-CoA hydratase (EC 4.2.1.74): 3-Hydroxy-OPC8-CoA <=> trans-2-Enoyl-OPC8-CoA + H2O
   note: natural substrates
   ids: KEGG R07889
- long-chain-3-hydroxyacyl-CoA dehydrogenase (EC 1.1.1.211) [Homo sapiens HADHA; Mus musculus Hadha]; 3-hydroxyacyl-CoA dehydrogenase (EC 1.1.1.35) [Homo sapiens EHHADH, HSD17B10, HADH; Mus musculus Ehhadh, Hsd17b10, Hadh; Escherichia coli K-12 fadB, fadJ; Arabidopsis thaliana AIM1, MFP2; Bacillus subtilis subsp. subtilis str. 168 fadN]: 3-Hydroxy-OPC8-CoA + NAD+ <=> 3-Oxo-OPC8-CoA + NADH + H+
   note: natural substrates
   ids: KEGG R07890
- acyl-CoA oxidase (EC 1.3.3.6) [Homo sapiens ACOX1, ACOX2, ACOX3; Mus musculus Acox1, Acox2, Acox3; Saccharomyces cerevisiae S288C POX1; Arabidopsis thaliana ACX1.2, ACX3.2, ACX1, ACX2, ACX3, ACX4, At3g06690]: OPC6-CoA + FAD <=> trans-2-Enoyl-OPC6-CoA + FADH2
   note: natural substrates
   ids: KEGG R07892
- enoyl-CoA hydratase (EC 4.2.1.17) [Homo sapiens HADHA, ECHS1, EHHADH; Mus musculus Hadha, Echs1, Ehhadh; Escherichia coli K-12 fadB, fadJ, paaF; Arabidopsis thaliana AIM1, ECHIA, At4g16800, MFP2; Bacillus subtilis subsp. subtilis str. 168 fadB]; medium-chain-enoyl-CoA hydratase (EC 4.2.1.74): 3-Hydroxy-OPC6-CoA <=> trans-2-Enoyl-OPC6-CoA + H2O
   note: natural substrates
   ids: KEGG R07893
- long-chain-3-hydroxyacyl-CoA dehydrogenase (EC 1.1.1.211) [Homo sapiens HADHA; Mus musculus Hadha]; 3-hydroxyacyl-CoA dehydrogenase (EC 1.1.1.35) [Homo sapiens EHHADH, HSD17B10, HADH; Mus musculus Ehhadh, Hsd17b10, Hadh; Escherichia coli K-12 fadB, fadJ; Arabidopsis thaliana AIM1, MFP2; Bacillus subtilis subsp. subtilis str. 168 fadN]: 3-Hydroxy-OPC6-CoA + NAD+ <=> 3-Oxo-OPC6-CoA + NADH + H+
   note: natural substrates
   ids: KEGG R07894
- acyl-CoA oxidase (EC 1.3.3.6) [Homo sapiens ACOX1, ACOX2, ACOX3; Mus musculus Acox1, Acox2, Acox3; Saccharomyces cerevisiae S288C POX1; Arabidopsis thaliana ACX1.2, ACX3.2, ACX1, ACX2, ACX3, ACX4, At3g06690]: OPC4-CoA + FAD <=> trans-2-Enoyl-OPC4-CoA + FADH2
   note: natural substrates
   ids: KEGG R07896
- enoyl-CoA hydratase (EC 4.2.1.17) [Homo sapiens HADHA, ECHS1, EHHADH; Mus musculus Hadha, Echs1, Ehhadh; Escherichia coli K-12 fadB, fadJ, paaF; Arabidopsis thaliana AIM1, ECHIA, At4g16800, MFP2; Bacillus subtilis subsp. subtilis str. 168 fadB]; medium-chain-enoyl-CoA hydratase (EC 4.2.1.74): 3-Hydroxy-OPC4-CoA <=> trans-2-Enoyl-OPC4-CoA + H2O
   note: natural substrates
   ids: KEGG R07897
- long-chain-3-hydroxyacyl-CoA dehydrogenase (EC 1.1.1.211) [Homo sapiens HADHA; Mus musculus Hadha]; 3-hydroxyacyl-CoA dehydrogenase (EC 1.1.1.35) [Homo sapiens EHHADH, HSD17B10, HADH; Mus musculus Ehhadh, Hsd17b10, Hadh; Escherichia coli K-12 fadB, fadJ; Arabidopsis thaliana AIM1, MFP2; Bacillus subtilis subsp. subtilis str. 168 fadN]: 3-Hydroxy-OPC4-CoA + NAD+ <=> 3-Oxo-OPC4-CoA + NADH + H+
   note: natural substrates
   ids: KEGG R07898
-  (EC 2.3.1): Albireodelphin <=> Gentiodelphin
   note: hydroxycinnamoyl-CoA:anthocyanin 3'-O-glucoside-6''-O-hydroxycinnamoyltransferase; natural substrates
   ids: KEGG R07924
- arylamine N-acetyltransferase (EC 2.3.1.5) [Homo sapiens NAT1, NAT2; Mus musculus Nat1, Nat2, Nat3; Escherichia coli K-12 nhoA]: 1,7-Dimethylxanthine <=> 5-Acetylamino-6-formylamino-3-methyluracil
   note: N-acetyltransferase 2; natural substrates
   ids: KEGG R07940
-  (EC 1.13.12): 1,7-Dimethylxanthine + NADH + H+ + Oxygen <=> 1-Methylxanthine + NAD+ + Formaldehyde + H2O
   note: paraxanthine demethylase; natural substrates
   ids: KEGG R07959
-  (EC 1.13.12): 1,7-Dimethylxanthine + NADPH + H+ + Oxygen <=> 1-Methylxanthine + NADP+ + Formaldehyde + H2O
   note: paraxanthine demethylase; natural substrates
   ids: KEGG R07960
- chalcone synthase (EC 2.3.1.74) [Arabidopsis thaliana CHS; Bacillus subtilis subsp. subtilis str. 168 bcsA]: Caffeoyl-CoA + 3 Malonyl-CoA <=> Eriodictyol chalcone + 4 CoA + 3 CO2
   note: natural substrates
   ids: KEGG R07988
- no enzyme assigned: Isopentenyladenosine-5'-triphosphate + [Reduced NADPH---hemoprotein reductase] + Oxygen <=> trans-Zeatin riboside triphosphate + [Oxidized NADPH---hemoprotein reductase] + H2O
   note: CYP735A; natural substrates, generic, protein
   ids: KEGG R08053
- no enzyme assigned: N6-(delta2-Isopentenyl)-adenosine 5'-monophosphate + [Reduced NADPH---hemoprotein reductase] + Oxygen <=> trans-Zeatin riboside monophosphate + [Oxidized NADPH---hemoprotein reductase] + H2O
   note: CYP735A; natural substrates, generic, protein
   ids: KEGG R08055
- no enzyme assigned: trans-Zeatin riboside monophosphate <=> Dihydrozeatin riboside monophosphate
   note: natural substrates
   ids: KEGG R08065
- no enzyme assigned: Isopentenyl adenosine + [Reduced NADPH---hemoprotein reductase] + Oxygen <=> trans-Zeatin riboside + [Oxidized NADPH---hemoprotein reductase] + H2O
   note: P-450 monooxygenase; natural substrates, generic, protein
   ids: KEGG R08066
- no enzyme assigned: trans-Zeatin riboside <=> Dihydrozeatin riboside
   note: enzyme not yet characterized   incomplete reaction; natural substrates
   ids: KEGG R08067
- no enzyme assigned: N6-(Delta2-Isopentenyl)-adenine + [Reduced NADPH---hemoprotein reductase] + Oxygen <=> Zeatin + [Oxidized NADPH---hemoprotein reductase] + H2O
   note: P-450 monooxygenase; natural substrates, generic, protein
   ids: KEGG R08068
- no enzyme assigned: N6-(delta2-Isopentenyl)-adenosine 5'-monophosphate + H2O <=> Isopentenyl adenosine + Orthophosphate
   note: natural substrates
   ids: KEGG R08069
- no enzyme assigned: trans-Zeatin riboside monophosphate + H2O <=> trans-Zeatin riboside + Orthophosphate
   note: natural substrates
   ids: KEGG R08070
- no enzyme assigned: Dihydrozeatin riboside monophosphate + H2O <=> Dihydrozeatin riboside + Orthophosphate
   note: natural substrates
   ids: KEGG R08071
- no enzyme assigned: Dihydrozeatin riboside + H2O <=> Dihydrozeatin + D-Ribose
   note: natural substrates
   ids: KEGG R08074
- no enzyme assigned: tRNA containing 6-isopentenyladenosine <=> cis-Prenyl-tRNA
   note: natural substrates, generic, nucleotide
   ids: KEGG R08077
-  (EC 1.2.1): (R)-(+)-Citronellal + NAD+ + H2O <=> Citronellate + NADH + H+
   note: citronellal dehydrogenase; natural substrates
   ids: KEGG R08087
-  (EC 1.3.99): Citronellyl-CoA + Acceptor <=> Geranoyl-CoA + Reduced acceptor
   note: citronellyl-CoA dehydrogenase; natural substrates, generic
   ids: KEGG R08089
-  (EC 1.3.99): 5-Methylhex-4-enoyl-CoA + FAD <=> (2E)-5-Methylhexa-2,4-dienoyl-CoA + FADH2
   note: enoyl-CoA reductase; natural substrates
   ids: KEGG R08092
- 3-hydroxyacyl-CoA dehydrogenase (EC 1.1.1.35) [Homo sapiens EHHADH, HSD17B10, HADH; Mus musculus Ehhadh, Hsd17b10, Hadh; Escherichia coli K-12 fadB, fadJ; Arabidopsis thaliana AIM1, MFP2; Bacillus subtilis subsp. subtilis str. 168 fadN]: 3-Hydroxy-5-methylhex-4-enoyl-CoA + NAD+ <=> 5-Methyl-3-oxo-4-hexenoyl-CoA + NADH + H+
   note: natural substrates
   ids: KEGG R08094
-  (EC 2.8.3): Geranic acid + CoA <=> trans-Geranyl-CoA + H2O
   note: geranic acid CoA-transferase; natural substrates
   ids: KEGG R08097
-  (EC 5.2.1): trans-Geranyl-CoA <=> Geranoyl-CoA
   note: trans-geranyl-CoA isomerase; natural substrates
   ids: KEGG R08098
-  (EC 2.3.2): Baccatin III + beta-Phenylalanoyl-CoA <=> 3'-N-Debenzoyl-2'-deoxytaxol + CoA
   note: amino phenylpropanoyl-13-O-transferase; natural substrates
   ids: KEGG R08172
-  (EC 1.14): 3'-N-Debenzoyl-2'-deoxytaxol + Reduced acceptor + Oxygen <=> 3'-N-Debenzoyltaxol + Acceptor + H2O
   note: side chain-2'-hydroxylase; natural substrates, generic
   ids: KEGG R08173
- no enzyme assigned: 2 delta-Cadinene <=> Gossypol
   note: multi-step reaction   incomplete reaction; natural substrates, multi-step reaction
   ids: KEGG R08371
- no enzyme assigned: Geranyl diphosphate <=> cis-Citral
   note: multi-step reaction (see R08393+R08083)   incomplete reaction; natural substrates, multi-step reaction
   ids: KEGG R08394
- no enzyme assigned: Geranyl diphosphate <=> beta-Citronellol
   note: multi-step reaction   incomplete reaction; natural substrates, multi-step reaction
   ids: KEGG R08397
- no enzyme assigned: Geranyl diphosphate <=> Geranial
   note: multi-step reaction (see R08396+R03581)   incomplete reaction; natural substrates, multi-step reaction
   ids: KEGG R08398
- no enzyme assigned: Geranyl diphosphate <=> (R)-(+)-Citronellal
   note: multi-step reaction   incomplete reaction; natural substrates, multi-step reaction
   ids: KEGG R08399
- no enzyme assigned: ent-Kaurene <=> Stevioside
   note: multi-step reaction   possibly intermediate (see ent-Kaurenoic acid [CPD:C11874], R06291+R06292+R06293)   incomplete reaction; natural substrates, multi-step reaction
   ids: KEGG R08401
- no enzyme assigned: Levopimaradiene <=> Ginkgolide A
   note: multi-step reaction; natural substrates, multi-step reaction
   ids: KEGG R08402
- no enzyme assigned: L-Leucine <=> 3-Methylbutanoic acid
   note: multi-step reaction   incomplete reaction; natural substrates, multi-step reaction
   ids: KEGG R08411
- no enzyme assigned: L-Histidine + 3-Methylbutanoic acid <=> Dolichotheline
   note: multi-step reaction   incomplete reaction; natural substrates, multi-step reaction
   ids: KEGG R08412
- no enzyme assigned: L-Histidine <=> Pilocarpine
   note: unclear reaction   incomplete reaction; natural substrates
   ids: KEGG R08413
- no enzyme assigned: (S)-2,3,4,5-Tetrahydropyridine-2-carboxylate <=> L-Pipecolate
   note: unclear reaction   incomplete reaction; natural substrates
   ids: KEGG R08414
- no enzyme assigned: L-Pipecolate <=> 1-Indolizidinone
   note: multi-step reaction   incomplete reaction; natural substrates, multi-step reaction
   ids: KEGG R08415
- no enzyme assigned: 1-Indolizidinone <=> Slaframine
   note: multi-step reaction   incomplete reaction; natural substrates, multi-step reaction
   ids: KEGG R08417
- no enzyme assigned: Cadaverine <=> Lupinine
   note: multi-step reaction   incomplete reaction; natural substrates, multi-step reaction
   ids: KEGG R08418
- no enzyme assigned: Cadaverine <=> (-)-Sparteine
   note: multi-step reaction   incomplete reaction; natural substrates, multi-step reaction
   ids: KEGG R08419
- no enzyme assigned: (-)-Sparteine <=> Cytisine
   note: natural substrates
   ids: KEGG R08420
- no enzyme assigned: Piperideine + trans-Cinnamate + Benzoyl-CoA <=> Lobelanine + CoA
   note: multi-step reaction; natural substrates, multi-step reaction
   ids: KEGG R08423
- no enzyme assigned: Lobelanine <=> Lobeline
   note: oxidoreduction   incomplete reaction; natural substrates
   ids: KEGG R08424
- no enzyme assigned: N-Methylpelletierine <=> Pseudopelletierine
   note: oxidoreduction   incomplete reaction; natural substrates
   ids: KEGG R08425
- no enzyme assigned: Nicotinate <=> 3,6-Dihydronicotinic acid
   note: oxidoreduction   incomplete reaction; natural substrates
   ids: KEGG R08426
- no enzyme assigned: 1-Methylpyrrolinium <=> Cuscohygrine
   note: multi-step reaction   incomplete reaction; natural substrates, multi-step reaction
   ids: KEGG R08427
- no enzyme assigned: 1-Methylpyrrolinium <=> (-)-Hygrine
   note: multi-step reaction   incomplete reaction; natural substrates, multi-step reaction
   ids: KEGG R08428
- no enzyme assigned: 1-Methylpyrrolinium <=> Ecgonine methyl ester
   note: multi-step reaction; natural substrates, multi-step reaction
   ids: KEGG R08429
-  (EC 2.3.1): Tropine + Phenyllactylglucose <=> Littorine + D-Glucose
   note: littorine synthase   serine carboxypeptidase-like acyltransferase; natural substrates
   ids: KEGG R08432
- no enzyme assigned: Hyoscyamine aldehyde <=> L-Hyoscyamine
   note: unclear reaction   hyoscyamine dehydrogenase; natural substrates
   ids: KEGG R08434
- no enzyme assigned: (4aR,10bS)-Normaritidine <=> Crinine
   note: unclear reaction   Amaryllidaceae alkaloid; natural substrates
   ids: KEGG R08439
-  (EC 1.14.19): 4'-O-Methylnorbelladine + [Reduced NADPH---hemoprotein reductase] + Oxygen <=> N-Demethylnarwedine + [Oxidized NADPH---hemoprotein reductase] + 2 H2O
   note: natural substrates, generic, protein
   ids: KEGG R08440
-  (EC 1.1.1): N-Demethylnarwedine + NADPH <=> Norgalanthamine + NADP+
   note: natural substrates
   ids: KEGG R08442
- no enzyme assigned: Dopamine + 4-Hydroxydihydrocinnamaldehyde <=> (S)-Autumnaline
   note: multi-step reaction   incomplete reaction; natural substrates, multi-step reaction
   ids: KEGG R08447
-  (EC 1.14.21): (S)-Autumnaline + NADPH + Oxygen + H+ <=> Isoandrocymbine + NADP+ + 2 H2O
   note: natural substrates
   ids: KEGG R08448
- no enzyme assigned: O-Methylandrocymbine <=> N-Formyldemecolcine
   note: multi-step reaction   incomplete reaction; natural substrates, multi-step reaction
   ids: KEGG R08450
- no enzyme assigned: Demecolcine <=> Deacetylcolchicine
   note: incomplete reaction; natural substrates
   ids: KEGG R08452
- no enzyme assigned: D-Cathinone <=> (-)-Norephedrine
   note: oxidoreduction   incomplete reaction; natural substrates
   ids: KEGG R08466
- no enzyme assigned: 1,3-Dihydroxy-N-methylacridone <=> Melicopicine
   note: multi-step reaction (hydroxylation x2, methyltransfer x4)   incomplete reaction; natural substrates, multi-step reaction
   ids: KEGG R08470
- no enzyme assigned: 1,3-Dihydroxy-N-methylacridone <=> Acronycine
   note: multi-step reaction (methyltransfer, prenyltransfer and cyclizing)   incomplete reaction; natural substrates, multi-step reaction
   ids: KEGG R08471
- no enzyme assigned: 1,3-Dihydroxy-N-methylacridone <=> Rutacridone
   note: multi-step reaction (prenyltransfer and cyclizing)   incomplete reaction; natural substrates, multi-step reaction
   ids: KEGG R08472
- no enzyme assigned: Tryptamine <=> Physostigmine
   note: multi-step reaction   incomplete reaction; natural substrates, multi-step reaction
   ids: KEGG R08481
- no enzyme assigned: 3-alpha(S)-Strictosidine <=> Strychnine
   note: multi-step reaction   incomplete reaction   possibly intermediate (geissoschizine [CPD:C02151], see R03820+R05844+R05845+R05824+R03860); natural substrates, multi-step reaction
   ids: KEGG R08495
- no enzyme assigned: Secologanin <=> Gentiopicrin
   note: unclear reaction   incomplete reaction; natural substrates
   ids: KEGG R08500
- no enzyme assigned: Geraniol <=> beta-Skytanthine
   note: multi-step reaction   incomplete reaction; natural substrates, multi-step reaction
   ids: KEGG R08501
- no enzyme assigned: Geraniol <=> Actinidine
   note: multi-step reaction   incomplete reaction; natural substrates, multi-step reaction
   ids: KEGG R08502
- no enzyme assigned: Squalene <=> Hopane-29-acetate
   note: unclear reaction   multi-step reaction   incomplete reaction; natural substrates, multi-step reaction
   ids: KEGG R08535
-  (EC 1.14): Cyclic dehypoxanthine futalosine <=> 1,4-Dihydroxy-6-naphthoate
   note: incomplete reaction; natural substrates
   ids: KEGG R08589
- no enzyme assigned: 1,4-Dihydroxy-6-naphthoate <=> Menaquinone
   note: incomplete reaction   multi-step reaction; natural substrates, multi-step reaction
   ids: KEGG R08596
-  (EC 1.1.1): 3-(2'-Methylthio)ethylmalic acid + NAD+ <=> 2-Oxo-5-methylthiopentanoic acid + CO2 + NADH + H+
   note: two-step reaction (similar to R10052, R04426+R01652); natural substrates
   ids: KEGG R08621
-  (EC 2.6.1): 2-Oxo-5-methylthiopentanoic acid + L-Amino acid <=> Homomethionine + 2-Oxo acid
   note: BCAT3; natural substrates
   ids: KEGG R08622
-  (EC 1.14.13): L-Leucine + 2 Oxygen + 2 NADPH + 2 H+ <=> 3-Methylbutyraldehyde oxime + 3 H2O + 2 NADP+ + CO2
   note: multi-step reaction (similar to R10671, R00730+R04460+R07190); natural substrates, multi-step reaction
   ids: KEGG R08664
- (methylsulfanyl)alkanaldoxime N-monooxygenase (EC 1.14.14.43) [Arabidopsis thaliana CYP83A1]: 4-Methylthiobutanaldoxime + L-Cysteine + [Reduced NADPH---hemoprotein reductase] + Oxygen <=> S-(4-Methylthiobutylthiohydroximoyl)-L-cysteine + [Oxidized NADPH---hemoprotein reductase] + 2 H2O
   note: natural substrates, generic, protein
   ids: KEGG R08666
- no enzyme assigned: L-Phenylalanine <=> L-Homophenylalanine
   note: incomplete reaction   multi-step reaction (see R10499+R10500+R10501+R10502+R10503)   side chain-elongationed; natural substrates, multi-step reaction
   ids: KEGG R08690
-  (EC 4.2.1): (R)-3-(4-Hydroxyphenyl)lactate <=> 4-Coumarate + H2O
   note: enzyme not yet characterized; natural substrates
   ids: KEGG R08766
-  (EC 1.14.13): 4-Hydroxy-3-polyprenylbenzoate + Oxygen <=> 3,4-Dihydroxy-5-polyprenylbenzoate + H2O
   note: general reaction (see R06865, n=5-9); natural substrates, polymer
   ids: KEGG R08770
-  (EC 4.1.1): 3-Methoxy-4-hydroxy-5-polyprenylbenzoate <=> 2-Polyprenyl-6-methoxyphenol + CO2
   note: enzyme not yet characterized   general reaction (see R06866, n=5-9); natural substrates, polymer
   ids: KEGG R08772
- (RS)-1-benzyl-1,2,3,4-tetrahydroisoquinoline N-methyltransferase (EC 2.1.1.115): S-Adenosyl-L-methionine + (S)-6-O-Methylnorlaudanosoline <=> S-Adenosyl-L-homocysteine + 3'-Hydroxy-N-methyl-(S)-coclaurine
   note: natural substrates
   ids: KEGG R08794
- no enzyme assigned: p-Coumaroyl-CoA + Malonyl-CoA + Hexanoyl-CoA + H2O <=> 1-(4-Hydroxyphenyl)-1-decene-3,5-dione + 3 CoA + 2 CO2
   note: several steps reaction   polyketide synthase(s); natural substrates
   ids: KEGG R08796
- no enzyme assigned: Feruloyl-CoA + Malonyl-CoA + Hexanoyl-CoA + H2O <=> 1-Dehydro-[6]-gingerdione + 3 CoA + 2 CO2
   note: several steps reaction   polyketide synthase(s); natural substrates
   ids: KEGG R08797
- no enzyme assigned: 1-(4-Hydroxyphenyl)-1-decene-3,5-dione <=> 5-Hydroxy-1-(4-hydroxyphenyl)-3-decanone
   note: several steps reaction   reductase(s)   incomplete reaction (unidentified donors); natural substrates
   ids: KEGG R08798
- no enzyme assigned: 1-Dehydro-[6]-gingerdione <=> [6]-Gingerol
   note: several steps reaction   reductase(s)   incomplete reaction (unidentified donors); natural substrates
   ids: KEGG R08800
- no enzyme assigned: 1-(4-Hydroxyphenyl)-1-decene-3,5-dione <=> 1-(3,4-Dihydroxyphenyl)-1-decene-3,5-dione
   note: hydroxylase   incomplete reaction; natural substrates
   ids: KEGG R08801
- no enzyme assigned: 5-Hydroxy-1-(4-hydroxyphenyl)-3-decanone <=> 1-(3,4-Dihydroxyphenyl)-5-hydroxy-3-decanone
   note: hydroxylase   incomplete reaction; natural substrates
   ids: KEGG R08802
-  (EC 2.1.1): 1-(3,4-Dihydroxyphenyl)-1-decene-3,5-dione + S-Adenosyl-L-methionine <=> 1-Dehydro-[6]-gingerdione + S-Adenosyl-L-homocysteine
   note: O-methyltransferase (OMT); natural substrates
   ids: KEGG R08803
- no enzyme assigned: Bisdemethoxycurcumin <=> Demethoxycurcumin
   note: 2 steps reaction   hydroxylase and O-methyltransferase (OMT)   incomplete reaction; natural substrates
   ids: KEGG R08811
- no enzyme assigned: Demethoxycurcumin <=> Curcumin
   note: 2 steps reaction   hydroxylase and O-methyltransferase (OMT)   incomplete reaction; natural substrates
   ids: KEGG R08812
- trans-cinnamate 4-monooxygenase (EC 1.14.14.91) [Arabidopsis thaliana CYP73A5]: Cinnamoyl-CoA + [Reduced NADPH---hemoprotein reductase] + Oxygen <=> p-Coumaroyl-CoA + [Oxidized NADPH---hemoprotein reductase] + H2O
   note: natural substrates, generic, protein
   ids: KEGG R08815
-  (EC 1.14.18): Portulacaxanthin II + Oxygen + Dopaxanthin <=> Dopaxanthin + H2O + Dopaxanthin quinone
   note: natural substrates
   ids: KEGG R08826
-  (EC 1.14.13): Benzoate + NADPH + Oxygen <=> Salicylate + NADP+ + H2O
   note: benzoic acid 2-hydroxylase (BA2H); natural substrates
   ids: KEGG R08838
- no enzyme assigned: 1-Guanidino-1-deoxy-scyllo-inositol <=> 1D-1-Guanidino-1-deoxy-3-dehydro-scyllo-inositol
   note: dehydrogenase   incomplete reaction; natural substrates
   ids: KEGG R08843
- no enzyme assigned: Hydroxymethylphosphonate <=> Formylphosphonate
   note: putative D-3-phosphoglycerate dehydrogenase   incomplete reaction (unidentified acceptor, possibly NAD+[CPD:C00003]); natural substrates
   ids: KEGG R08865
- no enzyme assigned: Formylphosphonate <=> Phosphonoformate
   note: putative aldehyde dehydrogenase; natural substrates
   ids: KEGG R08866
- no enzyme assigned: N-Acetyldemethylphosphinothricin + 2 L-Alanine + 3 ATP + H2O <=> N-Acetyldemethylphosphinothricin tripeptide + 3 AMP + 3 Diphosphate
   note: nonribosomal peptide synthetase; natural substrates, generic
   ids: KEGG R08872
- N-acetyldemethylphosphinothricin P-methyltransferase (EC 2.1.1.326): N-Acetyldemethylphosphinothricin + Methylcobalamin + S-Adenosyl-L-methionine + H+ + e- <=> N-Acetylphosphinothricin + Cob(II)alamin + 5'-Deoxyadenosine + L-Methionine
   note: radical SAM; natural substrates
   ids: KEGG R08873
- no enzyme assigned: N-Acetylphosphinothricin + H2O <=> L-Phosphinothricin + Acetate
   note: deacetylase; natural substrates
   ids: KEGG R08874
- N-acetyldemethylphosphinothricin P-methyltransferase (EC 2.1.1.326): N-Acetyldemethylphosphinothricin tripeptide + Methylcobalamin + S-Adenosyl-L-methionine + H+ + e- <=> N-Acetylbialaphos + Cob(II)alamin + 5'-Deoxyadenosine + L-Methionine
   note: radical SAM; natural substrates, generic
   ids: KEGG R08875
- no enzyme assigned: Deamino-alpha-keto-demethylphosphinothricin <=> Demethylphosphinothricin
   note: aminotransferase; natural substrates
   ids: KEGG R08877
- no enzyme assigned: Phosphonoformyl-CMP + 3-Phospho-D-glycerate <=> 1-Carboxyvinyl carboxyphosphonate + CMP + Orthophosphate
   note: multi-step reaction; natural substrates, multi-step reaction
   ids: KEGG R08887
- no enzyme assigned: 3-Phosphinomethylmalate <=> Deamino-alpha-keto-demethylphosphinothricin
   note: multi-step reaction (similar to R01899+R00268)   enzyme not yet characterized   incomplete reaction; natural substrates, multi-step reaction
   ids: KEGG R08888
- [butirosin acyl-carrier protein]-L-glutamate ligase (EC 6.2.1.39): ATP + L-Glutamate + Acyl-carrier protein <=> ADP + Orthophosphate + gamma-L-Glutamyl-[acp]
   note: natural substrates, protein
   ids: KEGG R08905
- [butirosin acyl-carrier protein]-L-glutamate ligase (EC 6.2.1.39): ATP + L-Glutamate + 4-Aminobutyryl-[acp] <=> ADP + Orthophosphate + 4-(gamma-L-Glutamylamino)butanoyl-[acp]
   note: natural substrates
   ids: KEGG R08906
- L-glutamyl-[BtrI acyl-carrier protein] decarboxylase (EC 4.1.1.95): gamma-L-Glutamyl-[acp] <=> 4-Aminobutyryl-[acp] + CO2
   note: BtrI is an acyl-carrier protein.; natural substrates
   ids: KEGG R08907
- 4-(gamma-L-glutamylamino)butanoyl-[BtrI acyl-carrier protein] monooxygenase (EC 1.14.14.13): 4-(gamma-L-Glutamylamino)butanoyl-[acp] + Reduced FMN + Oxygen <=> 4-(gamma-L-Glutamylamino)-(2S)-2-hydroxybutanoyl-[acp] + FMN + H2O
   note: natural substrates
   ids: KEGG R08908
- ribostamycin:4-(gamma-L-glutamylamino)-(S)-2-hydroxybutanoyl-[BtrI acyl-carrier protein] 4-(gamma-L-glutamylamino)-(S)-2-hydroxybutanoate transferase (EC 2.3.2.19): 4-(gamma-L-Glutamylamino)-(2S)-2-hydroxybutanoyl-[acp] + Ribostamycin <=> Acyl-carrier protein + gamma-L-Glutamyl-butirosin B
   note: natural substrates, protein
   ids: KEGG R08909
- no enzyme assigned: dTDP-3,4-dioxo-2,6-dideoxy-D-glucose <=> dTDP-3-oxo-2,6-dideoxy-D-glucose
   note: Ang-orf14   incomplete reaction; natural substrates
   ids: KEGG R08927
- no enzyme assigned: dTDP-3-oxo-2,6-dideoxy-D-glucose <=> dTDP-2,6-dideoxy-D-kanosamine
   note: dTDP-deoxyhexose 3-aminotransferase   incomplete reaction (unidentified amino-donor); natural substrates
   ids: KEGG R08928
- no enzyme assigned: dTDP-2,6-dideoxy-D-kanosamine <=> dTDP-D-angolosamine
   note: N-methyltransferase   incomplete reaction (unidentified methyl-donors, possibly SAM[CPD:C00019])   possibly two-step reaction; natural substrates
   ids: KEGG R08929
-  (EC 1.14.13): N1,N5,N10-Tricoumaroyl spermidine <=> N1,N5,N10-Tricaffeoyl spermidine
   note: incomplete reaction; natural substrates
   ids: KEGG R08984
-  (EC 2.1.1): N1,N5,N10-Tricaffeoyl spermidine <=> N1,N5,N10-Triferuloyl spermidine
   note: incomplete reaction; natural substrates
   ids: KEGG R08985
-  (EC 1.14.13): N1,N5,N10-Triferuloyl spermidine <=> N1,N5,N10-Tri(hydroxyferuloyl) spermidine
   note: incomplete reaction; natural substrates
   ids: KEGG R08986
-  (EC 2.1.1): N1,N5,N10-Tri(hydroxyferuloyl) spermidine + S-Adenosyl-L-methionine <=> N1,N5-Di(hydroxyferuloyl)-N10-sinapoyl spermidine + S-Adenosyl-L-homocysteine
   note: natural substrates
   ids: KEGG R08987
- no enzyme assigned: beta-Carotene <=> Strigolactone ABC-rings
   note: multi-step reaction   incomplete reaction; natural substrates, multi-step reaction
   ids: KEGG R08988
- no enzyme assigned: Strigolactone ABC-rings <=> 5-Deoxystrigol
   note: incomplete reaction   multi-step reaction (prenyltransfer, oxidation and cyclizing); natural substrates, multi-step reaction
   ids: KEGG R08989
-  (EC 1.14.13): 5-Deoxystrigol <=> Strigol
   note: incomplete reaction; natural substrates
   ids: KEGG R08990
- no enzyme assigned: Geranyl-hydroxybenzoate <=> Geranylhydroquinone
   note: natural substrates
   ids: KEGG R09041
- no enzyme assigned: Deoxyshikonin <=> Shikonin
   note: natural substrates
   ids: KEGG R09044
- no enzyme assigned: 3,6-Dihydronicotinic acid <=> 3,6-Dihydropyridine
   note: enzyme not yet characterized; natural substrates
   ids: KEGG R09051
-  (EC 2.5.1): Bacteriochlorophyllide d + trans,trans-Farnesyl diphosphate <=> Bacteriochlorophyll d + Diphosphate
   note: bacteriochlorophyll synthase; natural substrates
   ids: KEGG R09065
- no enzyme assigned: 7(1)-Hydroxychlorophyllide a <=> Chlorophyllide
   note: hydroxy-chlorophyllide a reductase; natural substrates
   ids: KEGG R09066
- ADP-specific glucose/glucosamine kinase (EC 2.7.1.147) [Homo sapiens ADPGK; Mus musculus Adpgk]: alpha-D-Glucose + ADP <=> alpha-D-Glucose 6-phosphate + AMP
   note: natural substrates
   ids: KEGG R09085
- ADP-specific glucose/glucosamine kinase (EC 2.7.1.147) [Homo sapiens ADPGK; Mus musculus Adpgk]: beta-D-Glucose + ADP <=> beta-D-Glucose 6-phosphate + AMP
   note: natural substrates
   ids: KEGG R09086
-  (EC 2.6.1): Pyruvophenone <=> D-Cathinone
   note: natural substrates
   ids: KEGG R09089
- no enzyme assigned: 2-Methylpropanoyl-CoA + 3 Malonyl-CoA <=> 8-Methyl-6-nonenoic acid
   note: multi-step reaction   fatty acid synthesis; natural substrates, multi-step reaction
   ids: KEGG R09090
-  (EC 1.14.13): Palustradiene <=> Palustradienol
   note: incomplete reaction; natural substrates
   ids: KEGG R09108
-  (EC 1.14.13): Palustradienol <=> Palustradienal
   note: incomplete reaction; natural substrates
   ids: KEGG R09109
- no enzyme assigned: Palustradienal <=> Palustric acid
   note: incomplete reaction; natural substrates
   ids: KEGG R09110
-  (EC 1.14.13): Isopimara-7,15-diene <=> Isopimaradienol
   note: incomplete reaction; natural substrates
   ids: KEGG R09112
-  (EC 1.14.13): Isopimaradienol <=> Isopimaradienal
   note: natural substrates
   ids: KEGG R09113
- no enzyme assigned: Isopimaradienal <=> Isopimaric acid
   note: incomplete reaction; natural substrates
   ids: KEGG R09114
-  (EC 4.2.1): C-9 Reduced nonaketamide <=> Nonaketamide monocyclic intermediate + 2 H2O
   note: bifunctional cyclase/aromatase, OxyK (otcD1); natural substrates, generic
   ids: KEGG R09187
- no enzyme assigned: Nonaketamide monocyclic intermediate <=> Nonaketamide tricyclic intermediate
   note: cyclase, OxyN; natural substrates, generic
   ids: KEGG R09188
- no enzyme assigned: Nonaketamide tricyclic intermediate <=> Pretetramid
   note: natural substrates, generic
   ids: KEGG R09196
- no enzyme assigned: 4-Keto-anhydrotetracycline <=> 4-Amino-anhydrotetracycline
   note: aminotransferase, OxyQ; natural substrates
   ids: KEGG R09197
-  (EC 2.3.1): 8 Malonyl-CoA + Acyl-carrier protein <=> 3,5,7,9,11,13,15-Heptaoxo-hexadecanoyl-[acp] + 8 CO2 + 8 CoA
   note: minimal PKS, actIORF1+actIORF2+actIORF3; natural substrates, protein
   ids: KEGG R09258
- no enzyme assigned: 3,5,7,9,11,13,15-Heptaoxo-hexadecanoyl-[acp] <=> 7,9,12-Octaketide intermediate 1
   note: natural substrates, generic
   ids: KEGG R09259
- no enzyme assigned: 3,5,7,9,11,13,15,17,19-Nonaoxo-eicosanoyl-[acp] <=> 7,9,12-Decaketide intermediate 1
   note: min PKS or KR; natural substrates, generic
   ids: KEGG R09260
- no enzyme assigned: 3,5,7,9,11,13,15,17,19-Nonaoxo-henicosanoyl-[acp] <=> 7,9,12-Decaketide intermediate 4
   note: min PKS or KR; natural substrates, generic
   ids: KEGG R09261
-  (EC 1.1.1): 7,9,12-Octaketide intermediate 1 + NADPH + H+ <=> 7,9,12-Octaketide intermediate 2 + NADP+
   note: ketoreductase, ActIII; natural substrates, generic
   ids: KEGG R09262
-  (EC 1.1.1): 7,9,12-Decaketide intermediate 1 + NADPH + H+ <=> 7,9,12-Decaketide intermediate 2 + NADP+
   note: ketoreductase, SnoaD; natural substrates, generic
   ids: KEGG R09263
-  (EC 1.1.1): 7,9,12-Decaketide intermediate 4 + NADPH + H+ <=> 7,9,12-Decaketide intermediate 5 + NADP+
   note: ketoreductase, AknA, DpsE; natural substrates, generic
   ids: KEGG R09264
-  (EC 4.2.1): 7,9,12-Octaketide intermediate 2 <=> 7,9,12-Octaketide intermediate 3 + 2 H2O
   note: natural substrates, generic
   ids: KEGG R09265
-  (EC 4.2.1): 7,9,12-Decaketide intermediate 2 <=> 7,9,12-Decaketide intermediate 3 + 2 H2O
   note: natural substrates, generic
   ids: KEGG R09266
-  (EC 4.2.1): 7,9,12-Decaketide intermediate 5 <=> 7,9,12-Decaketide intermediate 6 + 2 H2O
   note: natural substrates, generic
   ids: KEGG R09267
-  (EC 4.2.1): 3,5,7,9,11,13,15,17,19-Nonaoxo-eicosanoyl-[acp] <=> 7,12-Decaketide intermediate 1 + H2O
   note: natural substrates, generic
   ids: KEGG R09268
-  (EC 4.2.1); tetracenomycin F2 synthase (EC 2.3.1.235): 3,5,7,9,11,13,15,17,19-Nonaoxo-eicosanoyl-[acp] <=> 9,14-Decaketide intermediate 1 + 2 H2O
   note: natural substrates, generic
   ids: KEGG R09269
-  (EC 4): 7,9,12-Octaketide intermediate 3 <=> Octaketide bicyclic intermediate + H2O
   note: cyclase, actIV; natural substrates, generic
   ids: KEGG R09305
-  (EC 1.1.1): Octaketide bicyclic intermediate + NADPH + H+ <=> (S)-Chiral alcohol + NADP+
   note: natural substrates, generic
   ids: KEGG R09306
-  (EC 1.1.1): Octaketide bicyclic intermediate + NADPH + H+ <=> (R)-Chiral alcohol + NADP+
   note: natural substrates, generic
   ids: KEGG R09309
- no enzyme assigned: (R)-Chiral alcohol <=> (R)-Hemiketal
   note: natural substrates
   ids: KEGG R09310
- no enzyme assigned: (R)-Hemiketal <=> (R)-DNPA + H2O
   note: natural substrates
   ids: KEGG R09311
- no enzyme assigned: Dihydrokalafungin + NADH + H+ <=> Dihydrokalafungin dihydroquinone form + NAD+
   note: natural substrates
   ids: KEGG R09312
-  (EC 1.14.14): 6-Deoxydihydrokalafungin + Reduced FMN + Oxygen <=> Dihydrokalafungin + FMN + H2O
   note: C6 oxygenation, FMN-dependent monooxygenase; natural substrates
   ids: KEGG R09314
- no enzyme assigned: 7,9,12-Decaketide intermediate 3 <=> Deoxynogalonate
   note: cyclase, snoaM; natural substrates, generic
   ids: KEGG R09325
- no enzyme assigned: 7,9,12-Decaketide intermediate 6 <=> 12-Deoxyaklanonic acid
   note: cyclase, dpsY, aknW; natural substrates, generic
   ids: KEGG R09326
-  (EC 1.1.1): Nogalaviketone + NADPH + H+ <=> Nogalavinone + NADP+
   note: C7-ketoreductase, snoaF; natural substrates
   ids: KEGG R09329
- no enzyme assigned: Nogalavinone <=> 1-OH-Nogalamycinone
   note: C1-hydroxylase, snoaL2; natural substrates
   ids: KEGG R09330
- no enzyme assigned: Aclacinomycin S <=> Aclacinomycin N
   note: natural substrates
   ids: KEGG R09333
- no enzyme assigned: epsilon-Rhodomycinone <=> epsilon-Rhodomycin T
   note: glycosyltransferase, rdmH, rhoG; natural substrates
   ids: KEGG R09336
- aclacinomycin methylesterase (EC 3.1.1.95): epsilon-Rhodomycin T + H2O <=> 15-Demethoxy-epsilon-rhodomycin + Methanol
   note: natural substrates
   ids: KEGG R09337
- no enzyme assigned: 15-Demethoxy-epsilon-rhodomycin + Oxygen + 2 Glutathione <=> beta-Rhodomycin + CO2 + H2O + Glutathione disulfide
   note: SAM dependent hydroxylase, rdmB; natural substrates
   ids: KEGG R09338
- no enzyme assigned: 7,9,12-Decaketide intermediate 3 <=> UWM6
   note: cyclase; natural substrates, generic
   ids: KEGG R09340
- no enzyme assigned: UWM6 <=> Rabelomycin
   note: natural substrates
   ids: KEGG R09341
- no enzyme assigned: 2,3-Dehydro-UWM6 + L-Isoleucine <=> Jadomycin A + CO2 + H2O
   note: multi-step reaction, JadFHG + JadK   incomplete reaction; natural substrates, multi-step reaction
   ids: KEGG R09344
-  (EC 2.4.1): UWM6 + dTDP-D-olivose <=> C1'-C9-Glycosylated UWM6 + dTDP
   note: glycosyltransferase, UrdGT2; natural substrates
   ids: KEGG R09345
- no enzyme assigned: Rabelomycin <=> 11-Deoxylandomycinone
   note: bifunctional oxygenase-reductase, lndM2; natural substrates, polymer
   ids: KEGG R09346
- no enzyme assigned: 11-Deoxylandomycinone <=> Landomycin H
   note: D-olivosyltransferase, lndGT2, lanGT2; natural substrates, polymer
   ids: KEGG R09347
- no enzyme assigned: 8-D-Olivosyl-landomycin <=> Landomycin D
   note: D-olivosyltransferase, lndGT1   iteratively acting D-olivosyltransferase, lanGT1 (also R09361); natural substrates
   ids: KEGG R09348
- no enzyme assigned: Landomycin D <=> Landomycin E
   note: L-rhodinosyltransferase, lndGT4   iteratively acting L-rhodinosyltransferase, lanGT4 (also R09362); natural substrates
   ids: KEGG R09349
- no enzyme assigned: 7,12-Decaketide intermediate 1 <=> Decaketide tricyclic intermediate
   note: cyclase, mtmY; natural substrates, generic
   ids: KEGG R09350
-  (EC 1.14.13): Premithramycin B + NADPH + H+ + Oxygen <=> Mithramycin DK + NADP+ + CO2
   note: Baeyer-Villiger monooxygenase; natural substrates
   ids: KEGG R09353
- no enzyme assigned: Mithramycin DK <=> Mithramycin
   note: ketoreductase, mtmW; natural substrates
   ids: KEGG R09354
- no enzyme assigned: 9,14-Decaketide intermediate 1 <=> Tetracenomycin F2 + Acyl-carrier protein
   note: natural substrates, generic, protein
   ids: KEGG R09355
- no enzyme assigned: Landomycin H <=> 8-D-Olivosyl-landomycin
   note: C11-hydroxylation, LndZ4/Z5; natural substrates
   ids: KEGG R09357